UBR2 (ubiquitin protein ligase E3 component n-recognin 2)
Homo sapiens, CollecTRI2

Regulator class: candidate transcription cofactor
Content: signed links from curated resources and from text mining of abstracts (ExTRI2); counts in brackets are statements of an increase or a decrease

Activated targets (5):
- CCND1 (cyclin D1): ExTRI2; PMID 28895255
- CCND3 (cyclin D3): ExTRI2; PMID 28895255
- CD44 (CD44 molecule (IN blood group)): ExTRI2; PMID 28895255
- CTNNB1 (catenin beta 1): ExTRI2; PMID 28895255
- NLRP1 (NLR family pyrin domain containing 1): ExTRI2 (2 up, 0 down); PMID 31268597, 36027676

Repressed targets (5):
- ATF3 (activating transcription factor 3): ExTRI2; PMID 32692156
- PINK1 (PTEN induced kinase 1): ExTRI2; PMID 24121706
- RPS6KB1 (ribosomal protein S6 kinase B1): ExTRI2; PMID 20298436
- SMC3 (structural maintenance of chromosomes 3): ExTRI2; PMID 32232464
- TEX19 (testis expressed 19): ExTRI2; PMID 21103378

Targets with no sign in the literature, given a positive sign by the database's default rules (2):
- NOTCH1 (notch receptor 1): ExTRI2; PMID 16606826
- PNPLA2 (patatin like domain 2, triacylglycerol lipase): ExTRI2; PMID 36346641
